Pathway figure: Metabolic pathways for a metabolism of glucose via the classical hexosamine pathway has a rate-limiting step at phosphofructose kinase (PFK1) that is inhibited by ATP, low pH and citrate
Paper: Fructose metabolism is unregulated in cancers and placentae. Fuller W. Bazer, et al. Exp Biol Med (Maywood). 2024;249(NA). PMC11550943, F3
Text mining of the figure suggests these Homo sapiens genes: SORD, KHK, GAPDH

Caption: The metabolic pathways for a metabolism of glucose via the classical hexosamine pathway has a rate-limiting step at phosphofructose kinase (PFK1) that is inhibited by ATP, low pH and citrate. However, the conversion of glucose to fructose and fructose to fructose-1-PO4 by ketohexokinase allows for an uninhibited pathway for generation of substrates for all major metabolic pathways required for growth and development of the conceptus. Please see the list of abbreviations for each of enzymes noted in this figure [6, 59, 61]
